Relations of Homo sapiens ACSL1 in Comparative Toxicogenomics Database, through Pathway Commons
Pathway Commons computed the links between genes from records about chemicals. Many just mean that two genes share a chemical or a treatment in the cited papers.

ACSL1 has its expression controlled by ESR2 [PMID 19059307]; INS [PMID 28628672]; NOG [PMID 27188386]; PIK3CA [PMID 20453058]; PPARA [PMID 16197558, 19710929, 24752549]; PPARG [PMID 16197558]; TGFB1 [PMID 30165855]; TNF [PMID 30547786].
ACSL1 has its state changed by CYP2A6 [PMID 23825647].
ACSL1 is affected by 1,1-Bis(4-hydroxyphenyl)ethane [PMID 32763284]; 1-chloro-2,4-dinitrobenzene; 17beta-estradiol [PMID 17404688, 20660070, 22217510, 30165855]; 2,3,7,8-tetrachlorodibenzodioxine [PMID 18796159, 19770486, 20106945, 21215274, 21632981, 22539624 and 3 more]; 2,3-dimethoxynaphthalene-1,4-dione [PMID 17547211]; 3-isobutyl-1-methyl-7H-xanthine [PMID 28628672]; 4-(N-nitrosomethylamino)-1-(3-pyridyl)butan-1-one [PMID 20146248]; Aflatoxin B2 alpha [PMID 30157460]; Arsenic Trioxide [PMID 29266867]; Bisphenol B [PMID 34186270]; Clofop [PMID 16197558]; Copper [PMID 20971185]; Dasatinib [PMID 29266867]; Di-n-hexyl phthalate [PMID 33043605]; Mercury [PMID 17547211]; N-nitrosodimethylamine [PMID 17547211, 25380136]; Nicotine [PMID 23825647]; O-methyleugenol [PMID 32234424]; S-(1,2-dichlorovinyl)-L-cysteine [PMID 35811015]; Senkirkine [PMID 26100227]; Tanshinone I [PMID 15849732]; acrolein [PMID 32845096]; aflatoxin B1 [PMID 22100608, 27153756, 33354967]; all-trans-retinoic acid [PMID 21934132, 33167477]; antimony(0) [PMID 17547211].
ACSL1 is affected by arsenite(3-) [PMID 23974009]; atazanavir sulfate [PMID 33819548]; benzene [PMID 21147609, 30300410]; benzo[a]pyrene [PMID 19770486, 20106945, 20146248, 21632981, 27901495, 30453624 and 1 more]; bezafibrate [PMID 17118139, 19124612, 19682441, 21640707, 22338096]; bicalutamide [PMID 15790403]; bis(2-ethylhexyl) phthalate [PMID 22672789, 31163220, 32325186]; bisphenol A [PMID 28628672, 31601247, 32145629, 32763284, 34186270]; bisphenol F [PMID 28628672]; butan-1-ol [PMID 29432896]; cadmium atom [PMID 35301059]; cadmium dichloride [PMID 25596134]; carbamazepine [PMID 25979313]; chenodeoxycholic acid [PMID 33819548]; chloroacetaldehyde [PMID 25596134]; chromium atom [PMID 17547211]; cidofovir anhydrous [PMID 25596134]; ciglitazone [PMID 16197558]; cisplatin [PMID 25596134, 27594783]; clodronic acid [PMID 25596134]; copper(II) sulfate [PMID 19549813]; cyclosporin A [PMID 19770486, 20106945, 25562108, 25596134, 27989131, 33819548]; deoxycholic acid [PMID 33819548]; dexamethasone [PMID 25047013, 28628672]; dioxygen [PMID 22629407, 25596134, 26087400, 33476677].
ACSL1 is affected by dipotassium bis[mu-tartrato(4-)]diantimonate(2-) trihydrate [PMID 17547211]; dorsomorphin [PMID 27188386]; doxorubicin [PMID 19915844, 26873546, 29803840]; entinostat [PMID 26272509, 27188386]; ethyl methanesulfonate [PMID 23649840]; fenofibrate [PMID 10600944, 17118139, 24752549, 25596134, 32741897]; fulvestrant [PMID 31601247]; glycochenodeoxycholic acid [PMID 33819548]; glycocholic acid [PMID 33819548]; glycodeoxycholic acid [PMID 33819548]; hexadecanoic acid [PMID 19710929, 30547786]; hydrogen peroxide [PMID 20044591]; ibuprofen [PMID 25596134]; ifosfamide [PMID 25596134]; indometacin [PMID 28628672]; ivermectin [PMID 32959892]; linalool [PMID 24752549]; lipopolysaccharide [PMID 35811015]; medroxyprogesterone acetate [PMID 18497975]; menadione [PMID 20044591]; mercury dibromide [PMID 27188386]; metformin [PMID 33476677]; methoxyacetic acid [PMID 15103026]; methyl methanesulfonate [PMID 23649840]; methylmercury chloride [PMID 28001369].
ACSL1 is affected by nefazodone [PMID 33819548]; nickel dichloride [PMID 17547211]; niclosamide [PMID 22576131]; norethisterone acetate [PMID 22217510]; obeticholic acid [PMID 27939613]; oleic acid [PMID 30547786]; osthole [PMID 19682441]; ozone [PMID 32845096]; panobinostat [PMID 26272509, 27188386]; paracetamol [PMID 22230336, 25704631, 33387578, 33819548]; perfluorodecanoic acid [PMID 23567314]; perfluoroheptanoic acid [PMID 23567314]; perfluorohexanesulfonic acid [PMID 21705711, 23567314]; perfluorohexanoic acid [PMID 23567314]; perfluorononanoic acid [PMID 23567314]; perfluorooctanoic acid [PMID 18467677, 20936131, 23567314, 26879310, 28511854, 30657992 and 3 more]; phenylmercury acetate [PMID 26272509, 27188386]; pirinixic acid [PMID 19710929]; potassium dichromate [PMID 17547211]; prednisolone [PMID 17379860]; progesterone [PMID 17404688, 20660070, 20726854, 20864642, 21795739]; promegestone [PMID 15103026]; protein kinase inhibitor [PMID 28003376]; pyrrolizidine alkaloid [PMID 26100227]; raloxifene hydrochloride [PMID 19059307].
ACSL1 is affected by sodium arsenite [PMID 21457566]; sulforaphane [PMID 26833863, 30529165, 31838189]; tamoxifen [PMID 14699072, 17555576, 19059307]; temozolomide [PMID 31758290]; tolcapone [PMID 29688484]; toluene [PMID 26717081]; trichostatin A [PMID 24935251]; triclosan [PMID 30510588]; valproic acid [PMID 23179753, 24383497, 24489787, 24935251, 25979313, 26272509 and 3 more]; zoledronic acid [PMID 25596134, 28871336].
ACSL1 is in a complex with AHR.